# Cefbuperazone sodium (JP19)
KEGG drug D01736
Also called: Keiperazon (TN)

Properties
* Formula: C22H28N9O9S2. Na
* Exact mass: 649.1349
* Mol weight: 649.64

Efficacy
* Antibacterial, Cell wall biosynthesis inhibitor

Targets
* penicillin binding protein

Pathways of the targets
* Peptidoglycan biosynthesis (ko00550)

Class
* Antibacterial
* DG01710  beta-Lactam antibiotic
* DG01714  Cephalosporin skeleton group
* DG01488  Cephem
* DG01775  Second-generation cephalosporin

Classification
* Anatomical Therapeutic Chemical (ATC) classification > J ANTIINFECTIVES FOR SYSTEMIC USE > J01 ANTIBACTERIALS FOR SYSTEMIC USE > J01D OTHER BETA-LACTAM ANTIBACTERIALS > J01DC Second-generation cephalosporins > J01DC13 Cefbuperazone
* Drug groups > Antibacterial > DG01710  beta-Lactam antibiotic > DG01714  Cephalosporin skeleton group > DG01488  Cephem > DG00568  Cefbuperazone
* Drug groups > Antibacterial > DG01775  Second-generation cephalosporin > DG00568  Cefbuperazone
* Antimicrobials > Antibacterials > Cell wall biosynthesis inhibitor, beta-lactam > Second-generation cephalosporin
* Drugs listed in the Japanese Pharmacopoeia > Chemicals

Comment
* ATC code: J01DC13
* Chemical structure group: DG00568

Cross-references
* CAS: 76648-01-6
* PubChem: 7848799
* ChEBI: 31365
* LigandBox: D01736
* J-GLOBAL: J23.598I
